CSRP2: innate immunity interactions
Curated in InnateDB. Organism: Homo sapiens.

BMI1 physically associates with CSRP2 (physical association). coimmunoprecipitation, epithelial cell, prostate gland, PMID 24457600
RNF2 (RING1B) physically associates with CSRP2 (physical association). coimmunoprecipitation, epithelial cell, prostate gland, PMID 24457600